Left side:
- hexanoyl-CoA [hexanoyl-CoA(4−)]: CHEBI:62620; formula C27H42N7O17P3S, charge -4; SMILES CCCCCC(=O)SCCNC(=O)CCNC(=O)[C@H](O)C(C)(C)COP(=O)([O-])OP(=O)([O-])OC[C@H]1O[C@@H](n2cnc3c(N)ncnc32)[C@H](O)[C@@H]1OP(=O)([O-])[O-]
- glycine [glycine zwitterion]: CHEBI:57305; formula C2H5NO2, charge 0; SMILES [NH3+]CC(=O)[O-]
Right side:
- N-hexanoylglycine [N-hexanoylglycinate]: CHEBI:133580; formula C8H14NO3, charge -1; SMILES CCCCCC(=O)NCC(=O)[O-]
- CoA [coenzyme A(4−)]: CHEBI:57287; formula C21H32N7O16P3S, charge -4; SMILES CC(C)(COP(=O)([O-])OP(=O)([O-])OC[C@H]1O[C@@H](n2cnc3c(N)ncnc32)[C@H](O)[C@@H]1OP(=O)([O-])[O-])[C@@H](O)C(=O)NCCC(=O)NCCS
- H(+) [hydron]: CHEBI:15378; formula H, charge 1; SMILES [H+]
Reaction SMILES (left to right): CCCCCC(=O)SCCNC(=O)CCNC(=O)[C@H](O)C(C)(C)COP(=O)([O-])OP(=O)([O-])OC[C@H]1O[C@@H](N2C=NC3=C2N=CN=C3N)[C@H](O)[C@@H]1OP(=O)([O-])[O-].[NH3+]CC(=O)[O-]>>CCCCCC(=O)NCC(=O)[O-].CC(C)(COP(=O)([O-])OP(=O)([O-])OC[C@H]1O[C@@H](N2C=NC3=C2N=CN=C3N)[C@H](O)[C@@H]1OP(=O)([O-])[O-])[C@@H](O)C(=O)NCCC(=O)NCCS.[H+]
Status: approved, chemically balanced.

Literature: PMID:24576660

These participants make up RHEA:86787: hexanoyl-CoA + glycine = N-hexanoylglycine + CoA + H(+)
Specific form of: a fatty acyl-CoA + glycine = an N-(fatty acyl)-glycine + CoA + H(+) (RHEA:64244)
